# SEC24B
Organism: Homo sapiens
Identifier: O95487
Protein name: Protein transport protein Sec24B

Regulation collected from pathway and interaction resources:
- SAR1A (Small COPII coat GTPase SAR1A) activates SEC24B [SIGNOR; PMID 30605680]
- Binding partners, no direction known: PLCG1 [DOMINO, InnateDB, SPIKE; PMID 17474147]; SEC23A [HINT, HPRD, IntAct, SPIKE; PMID 10075675, 33961781, 35271311, 17145710]

Intercellular roles and location: intracellular, transmembrane